ZDHHC9, zinc finger, DHHC-type containing 9 (Homo sapiens)
==========================================================

Lipid-related gene in the LIPID MAPS Proteome Database (LMP006053). Gene ID 51114. UniProt Q9Y397.

Synonyms: CGI89; CXorf11; DHHC9; MMSA1; MRXSZ; ZDHHC10; ZNF379; ZNF380
Alternate names: palmitoyltransferase ZDHHC9; antigen MMSA-1; zinc finger protein 379; zinc finger protein 380; zinc finger, DHHC domain containing 10; Asp-His-His-Cys domain containing protein 9
Map Location: Xq26.1
EC Number: 2.3.1.225
Summary: This gene encodes an integral membrane protein that is a member of the zinc finger DHHC domain-containing protein family. The encoded protein forms a complex with golgin subfamily A member 7 and functions as a palmitoyltransferase. This protein specifically palmitoylates HRAS and NRAS. Mutations in this gene are associated with X-linked mental retardation. Alternate splicing results in multiple transcript variants that encode the same protein.[provided by RefSeq, May 2010]
Catalytic Activity: Palmitoyl-CoA + [protein]-L-cysteine = [protein]-S-palmitoyl-L-cysteine + CoA.
Disease: Mental retardation, X-linked, syndromic, ZDHHC9-related (MRXSZ) [MIM
Function: The ZDHHC9-GOLGA7 complex is a palmitoyltransferase specific for HRAS and NRAS.
Similarity: Belongs to the DHHC palmitoyltransferase family. ERF2/ZDHHC9 subfamily.
Similarity: Contains 1 DHHC-type zinc finger.
Subcellular Location: Endoplasmic reticulum membrane ; Multi-pass membrane protein . Golgi apparatus membrane ; Multi-pass membrane protein .
Subunit: Interacts with GOLGA7.
Tissue Specificity: Highly expressed in kidney, skeletal muscle, brain, lung and liver. Absent in thymus, spleen and leukocytes.
GO function: palmitoyltransferase activity (IDA); protein-cysteine S-palmitoyltransferase activity (IEA); Ras palmitoyltransferase activity (IDA); zinc ion binding (IEA)
GO process: peptidyl-L-cysteine S-palmitoylation (IDA); protein palmitoylation (IDA)
GO component: cytoplasm (IDA); endoplasmic reticulum (IDA); Golgi apparatus (IDA); integral component of membrane (IEA); intrinsic component of Golgi membrane (IDA); palmitoyltransferase complex (IDA)
Domains: Zinc finger, DHHC-type, palmitoyltransferase